Data on one enzyme class from the literature (BRENDA) (part 1 of 3)
Reaction: UDP-N-acetyl-alpha-D-galactosamine + beta-D-glucuronosyl-(1->3)-N-acetyl-beta-D-galactosaminyl-proteoglycan = UDP + N-acetyl-beta-D-galactosaminyl-(1->4)-beta-D-glucuronosyl-(1->3)-N-acetyl-beta-D-galactosaminyl-proteoglycan

Reaction and mechanism:
- UDP-N-acetyl-alpha-D-galactosamine + [protein]-3-O-(beta-D-GlcA-(1->3)-beta-D-GalNAc-(1->4)-beta-D-GlcA-(1->3)-beta-D-Gal-(1->3)-beta-D-Gal-(1->4)-beta-D-Xyl)-L-serine = UDP + [protein]-3-O-(beta-D-GalNAc-(1->4)-beta-D-GlcA-(1->3)-beta-D-GalNAc-(1->4)-beta-D-GlcA-(1->3)-beta-D-Gal-(1->3)-beta-D-Gal-(1->4)-beta-D-Xyl)-L-serine (enzyme contains 2 distinct catalytic site for GalNAc and GlcNAc transferase activity); Pasteurella multocida [DeAngelis 2002]

Natural substrates and products:
- CSS3 is a glycosyltransferase having both glucuronyltransferase and N-acetylgalactosaminyltransferase activities. It may make a contribution to CS biosynthesis that differs from that of CSS1; Homo sapiens [Yada 2003]
- chondroitin synthase-1 has two glycosyltransferase activities: it acts as a GlcUA and a GalNAc transferase and is responsible for adding repeated disaccharide units to growing chondroitin sulfate chains; Homo sapiens [Izumikawa 2013]
- enzyme exhibits the glucuronyltransferase-II (GlcAT-II) and N-acetylgalactosaminyltransferase-II (GalNAcT-II) activities responsible for the biosynthesis of repeating disaccharide units of chondroitin sulfate. Chondroitin polymerizing factor (ChPF) is required for chondroitin polymerizing activity; Homo sapiens [Kitagawa 2003]
- experimental data suggest that enzyme acts as a chondroitin polymerase through its interaction with other ChSy family members in the Golgi apparatus; Homo sapiens [Izumikawa 2008]
- possess N-acetylgalactosaminyltransferase-II and glucuronyltransferase-II activities responsible for the elongation of chondroitin sulfate chains but cannot polymerize chondroitin chains by themselves; Homo sapiens [Izumikawa 2007]
- UDP-N-acetyl-alpha-D-galactosamine + beta-D-glucuronosyl-(1->3)-N-acetyl-beta-D-galactosaminyl-proteoglycan -> UDP + N-acetyl-beta-D-galactosaminyl-(1->4)-beta-D-glucuronosyl-(1->3)-N-acetyl-beta-D-galactosaminyl-proteoglycan; Homo sapiens, Rattus norvegicus [Izumikawa 2013, Hu 2015, Momose 2016a, Saigoh 2016]
- UDP-N-acetyl-alpha-D-galactosamine + chondroitin oligosaccharide -> UDP + N-acetyl-beta-D-galactosaminyl chondroitin oligosaccharide (biosynthesis of K4 antigen, a capsule polysaccharide consisting of a chondroitin backbone to which beta-fructose is linked at position C-3 of the GlcNAc residue); Escherichia coli [Ninomiya 2002, DeAngelis 2002]
- UDP-N-acetyl-alpha-D-galactosamine + chondroitin oligosaccharide -> UDP + N-acetyl-beta-D-galactosaminyl chondroitin oligosaccharide (involved in chondroitin biosynthesis); Bos taurus, Homo sapiens [Rohrmann 1985, Uyama 2002, Uyama 2003, Kitagawa 1995, Tsuchida 1999]
- UDP-N-acetyl-alpha-D-galactosamine + chondroitin sulfate oligosaccharide -> UDP + N-acetyl-beta-D-galactosaminyl chondroitin sulfate oligosaccharide; Escherichia coli, Escherichia coli K4 [Ninomiya 2002, Osawa 2009]
- UDP-N-acetyl-alpha-D-galactosamine + chondroitin sulfate oligosaccharide -> UDP + N-acetyl-beta-D-galactosaminyl chondroitin sulfate oligosaccharide (involved in chondroitin sulfate biosynthesis: elongation of growing chondroitin sulfate chain); Bos taurus, Homo sapiens [Rohrmann 1985, Uyama 2002, Uyama 2003, Kitagawa 1995, Tsuchida 1999]
- UDP-N-acetyl-D-galactosamine + beta-D-glucuronyl-(1->3)-N-acetyl-beta-D-galactosaminyl-proteoglycan -> UDP + N-acetyl-D-galactosaminyl-(1->4)-beta-D-glucuronosyl-(1->3)-N-acetyl-beta-D-galactosaminyl-proteoglycan; Mus musculus [Ogawa 2012]

Substrates and products:
- GlcA with a para-nitrophenyl group can serve as the acceptor for ApCS. The enzyme shows a stringent donor tolerance when the acceptor is as small as this monosaccharide. Ligand/substrate interaction analysis via surface plasmon resonance (SPR) analysis. Substrate specificity, overview. GlcA-pNP can serve as the acceptor for ApCS; Avibacterium paragallinarum, Avibacterium paragallinarum ATCC 29545, Avibacterium paragallinarum NCTC 11296 [Wang 2018]
- chondroitin sulfate A and D are very poor acceptor substrates; Homo sapiens [Kitagawa 2001]
- chondroitin sulfates A, C, D, and E, and dermatan sulfate are poor acceptor substrates; Homo sapiens, Bos taurus [Gotoh 2002, Kitagawa 1995]
- glucuronyltransferase and N-acetylgalactosaminyltransferase activities are observed when chondroitin, chondroitin sulfate polymer, and their corresponding oligosaccharides are used as the acceptor substrates, reaction products were shown to have a GlcAbeta(13)GalNAc linkage and a GalNAbeta(14)GlcA linkage in the nonreducing terminus of chondroitin; Homo sapiens [Yada 2003]
- low activity with sulfated oligosaccharide substrates; Homo sapiens [Gotoh 2002]
- no hydrolysis activity is observed with UDP-N-glucuronic acid; Escherichia coli, Escherichia coli K4 [Sobhany 2008]
- the enzyme also has N-acetylgalactosaminyltransferase I activity, EC 2.4.1.174; Homo sapiens [Uyama 2002, Uyama 2003]
- the enzyme also has the 3-beta-glucuronosyltransferase, EC 2.4.1.226, activity; Homo sapiens, Escherichia coli, Escherichia coli K4, Bos taurus [Kitagawa 2001, Ninomiya 2002, Tsuchida 1999]
- the enzyme shows no 3-beta-glucuronosyltransferase activity, EC 2.4.1.226; Homo sapiens [Uyama 2003]
- alpha-thrombomodulin + UDP-N-acetyl-D-galactosamine + UDP-glucuronic acid -> ?; Homo sapiens [Izumikawa 2007]
- chondroitin + UDP-GalNAc -> ? (chondroitin is the best substrate); Homo sapiens [Yada 2003]
- chondroitin + UDP-glucuronic acid -> ? (chondroitin is the best substrate); Homo sapiens [Yada 2003]
- chondroitin sulfate A + UDP-GalNAc -> ?; Homo sapiens [Yada 2003]
- chondroitin sulfate A + UDP-glucuronic acid -> ?; Homo sapiens [Yada 2003]
- chondroitin sulfate A10 + UDP-GalNAc -> ? (no activity with UDP-glucuronic acid); Homo sapiens [Yada 2003]
- chondroitin sulfate A11 + UDP-glucuronic acid -> ? (no activity with UDP-GalNAc); Homo sapiens [Yada 2003]
- chondroitin sulfate C + UDP-GalNAc -> ?; Homo sapiens [Yada 2003]
- chondroitin sulfate C + UDP-glucuronic acid -> ?; Homo sapiens [Yada 2003]
- chondroitin sulfate C10 + UDP-GalNAc -> ? (no activity with UDP-glucuronic acid); Homo sapiens [Yada 2003]
- chondroitin sulfate C11 + UDP-glucuronic acid -> ? (no activity with UDP-GalNAc); Homo sapiens [Yada 2003]
- chondroitin sulfate D + UDP-GalNAc -> ?; Homo sapiens [Yada 2003]
- chondroitin sulfate D + UDP-glucuronic acid -> ?; Homo sapiens [Yada 2003]
- chondroitin sulfate E + UDP-GalNAc -> ?; Homo sapiens [Yada 2003]
- chondroitin sulfate E + UDP-glucuronic acid -> ?; Homo sapiens [Yada 2003]
- dermatan sulfate + UDP-GalNAc -> ?; Homo sapiens [Yada 2003]
- dermatan sulfate + UDP-glucuronic acid -> ?; Homo sapiens [Yada 2003]
- GlcUAbeta1-3Galbeta1-O-C2H4NH-benzyloxycarbonyl + UDP-glucuronic acid -> ?; Homo sapiens [Izumikawa 2008]
- GlcUAbeta1-3Galbeta1-O-C2H4NH-benzyloxycarbonyl + UDP-N-acetyl-D-galactosamine -> ?; Homo sapiens [Izumikawa 2008]
- GlcUAbeta1-3Galbeta1-O-naphthalenemethanol + UDP-glucuronic acid -> ?; Homo sapiens [Izumikawa 2008]
- GlcUAbeta1-3Galbeta1-O-naphthalenemethanol + UDP-N-acetyl-D-galactosamine -> ?; Homo sapiens [Izumikawa 2008]
- hyaluronan + UDP-GalNAc -> ?; Homo sapiens [Yada 2003]
- hyaluronan + UDP-glucuronic acid -> ?; Homo sapiens [Yada 2003]
- UDP-alpha-D-glucuronate + chondroitin hexasaccharide -> UDP + ?; Escherichia coli, Escherichia coli K4 [Sugiura 2008]
- UDP-alpha-D-glucuronate + N-acetyl-beta-D-galactosaminyl-[GlcA-GalNAc]n-pyridylamine -> UDP + [GlcA-GalNAc]n+1-pyridylamine; Escherichia coli [Sugiura 2008]
- UDP-GalNAc + 4-nitrophenyl D-glucuronide -> UDP + 4-nitrophenyl 4-O-(N-acetyl-alpha-D-glucosaminyl)-D-glucuronide; Avibacterium paragallinarum, Avibacterium paragallinarum ATCC 29545, Avibacterium paragallinarum NCTC 11296 [Wang 2018]
- UDP-glucuronic acid + chondroitin sulfate CS-11 -> ?; Homo sapiens [Yada 2003]
- UDP-N-acetyl-alpha-D-galactosamine + (glucuronyl-N-acetyl-1,3-beta-D-galactosamine 4-sulfate)4 -> UDP + N-acetyl-beta-D-galactosaminyl-1,4-glucuronyl-N-acetyl-1,3-beta-D-galactosaminyl-(glucuronyl-N-acetyl-1,3-beta-D-galactosamine)3 (i.e. chondroitin sulfate octasaccharide, glycosylated at 32% the rate of chondroitin octasaccharide); Bos taurus [Rohrmann 1985]
- UDP-N-acetyl-alpha-D-galactosamine + (glucuronyl-N-acetyl-1,3-beta-D-galactosamine)2 -> UDP + N-acetyl-beta-D-galactosaminyl-1,4-glucuronyl-N-acetyl-1,3-beta-D-galactosaminyl-glucuronyl-N-acetyl-1,3-beta-D-galactosamine (i.e. chondroitin tetrasaccharide, glycosylated at 40% the rate of decamer glycosylation); Bos taurus [Rohrmann 1985]
- UDP-N-acetyl-alpha-D-galactosamine + (glucuronyl-N-acetyl-1,3-beta-D-galactosamine)2 -> UDP + N-acetyl-beta-D-galactosaminyl-1,4-glucuronyl-N-acetyl-1,3-beta-D-galactosaminyl-glucuronyl-N-acetyl-1,3-beta-D-galactosamine (minimal required acceptor substrate chain length); Escherichia coli [Ninomiya 2002]
- UDP-N-acetyl-alpha-D-galactosamine + (glucuronyl-N-acetyl-1,3-beta-D-galactosamine)3 -> UDP + N-acetyl-beta-D-galactosaminyl-1,4-glucuronyl-N-acetyl-1,3-beta-D-galactosaminyl-(glucuronyl-N-acetyl-1,3-beta-D-galactosamine)2; Homo sapiens, Escherichia coli, Escherichia coli K4 [Gotoh 2002, Ninomiya 2002]
- UDP-N-acetyl-alpha-D-galactosamine + (glucuronyl-N-acetyl-1,3-beta-D-galactosamine)3 -> UDP + N-acetyl-beta-D-galactosaminyl-1,4-glucuronyl-N-acetyl-1,3-beta-D-galactosaminyl-(glucuronyl-N-acetyl-1,3-beta-D-galactosamine)2 (i.e. chondroitin hexasaccharide, glycosylated at 60% the rate of decamer glycosylation); Bos taurus [Rohrmann 1985]
- UDP-N-acetyl-alpha-D-galactosamine + (glucuronyl-N-acetyl-1,3-beta-D-galactosamine)3 -> UDP + N-acetyl-beta-D-galactosaminyl-1,4-glucuronyl-N-acetyl-1,3-beta-D-galactosaminyl-(glucuronyl-N-acetyl-1,3-beta-D-galactosamine)2 (low activity); Homo sapiens [Kitagawa 2001]
- UDP-N-acetyl-alpha-D-galactosamine + (glucuronyl-N-acetyl-1,3-beta-D-galactosamine)3 -> UDP + N-acetyl-beta-D-galactosaminyl-1,4-glucuronyl-N-acetyl-1,3-beta-D-galactosaminyl-(glucuronyl-N-acetyl-1,3-beta-D-galactosamine)2 (minimal chain length required for activity); Bos taurus [Tsuchida 1999]
- UDP-N-acetyl-alpha-D-galactosamine + (glucuronyl-N-acetyl-1,3-beta-D-galactosamine)4 -> UDP + N-acetyl-beta-D-galactosaminyl-1,4-glucuronyl-N-acetyl-1,3-beta-D-galactosaminyl-(glucuronyl-N-acetyl-1,3-beta-D-galactosamine)3; Homo sapiens [Gotoh 2002]
- UDP-N-acetyl-alpha-D-galactosamine + (glucuronyl-N-acetyl-1,3-beta-D-galactosamine)4 -> UDP + N-acetyl-beta-D-galactosaminyl-1,4-glucuronyl-N-acetyl-1,3-beta-D-galactosaminyl-(glucuronyl-N-acetyl-1,3-beta-D-galactosamine)3 (i.e. chondroitin octasaccharide, glycosylated at 75% the rate of decamer glycosylation); Bos taurus [Rohrmann 1985]
- UDP-N-acetyl-alpha-D-galactosamine + (glucuronyl-N-acetyl-1,3-beta-D-galactosamine)4 -> UDP + N-acetyl-beta-D-galactosaminyl-1,4-glucuronyl-N-acetyl-1,3-beta-D-galactosaminyl-(glucuronyl-N-acetyl-1,3-beta-D-galactosamine)3 (low activity); Homo sapiens [Kitagawa 2001]
- UDP-N-acetyl-alpha-D-galactosamine + (glucuronyl-N-acetyl-1,3-beta-D-galactosamine)5 -> UDP + N-acetyl-beta-D-galactosaminyl-1,4-glucuronyl-N-acetyl-1,3-beta-D-galactosaminyl-(glucuronyl-N-acetyl-1,3-beta-D-galactosamine)4; Homo sapiens [Gotoh 2002]
- UDP-N-acetyl-alpha-D-galactosamine + (glucuronyl-N-acetyl-1,3-beta-D-galactosamine)5 -> UDP + N-acetyl-beta-D-galactosaminyl-1,4-glucuronyl-N-acetyl-1,3-beta-D-galactosaminyl-(glucuronyl-N-acetyl-1,3-beta-D-galactosamine)4 (i.e. chondroitin decasaccharide, best substrate); Bos taurus [Rohrmann 1985]
- UDP-N-acetyl-alpha-D-galactosamine + (glucuronyl-N-acetyl-1,3-beta-D-galactosamine)6 -> UDP + N-acetyl-beta-D-galactosaminyl-1,4-glucuronyl-N-acetyl-1,3-beta-D-galactosaminyl-(glucuronyl-N-acetyl-1,3-beta-D-galactosamine)5; Homo sapiens [Gotoh 2002]
- UDP-N-acetyl-alpha-D-galactosamine + (glucuronyl-N-acetyl-1,3-beta-D-galactosamine)6 -> UDP + N-acetyl-beta-D-galactosaminyl-1,4-glucuronyl-N-acetyl-1,3-beta-D-galactosaminyl-(glucuronyl-N-acetyl-1,3-beta-D-galactosamine)5 (i.e. chondroitin dodecasaccharide, glycosylated at about 60% the rate of decamer glycosylation); Bos taurus [Rohrmann 1985]
- UDP-N-acetyl-alpha-D-galactosamine + (glucuronyl-N-acetyl-1,3-beta-D-galactosamine)7 -> UDP + N-acetyl-beta-D-galactosaminyl-1,4-glucuronyl-N-acetyl-1,3-beta-D-galactosaminyl-(glucuronyl-N-acetyl-1,3-beta-D-galactosamine)6; Homo sapiens [Gotoh 2002]
- UDP-N-acetyl-alpha-D-galactosamine + (glucuronyl-N-acetyl-1,3-beta-D-galactosamine)7 -> UDP + N-acetyl-beta-D-galactosaminyl-1,4-glucuronyl-N-acetyl-1,3-beta-D-galactosaminyl-(glucuronyl-N-acetyl-1,3-beta-D-galactosamine)6 (i.e. chondroitin tetradecasaccharide, glycosylated at about 45% the rate of decamer glycosylation); Bos taurus [Rohrmann 1985]
- UDP-N-acetyl-alpha-D-galactosamine + (glucuronyl-N-acetyl-1,3-beta-D-galactosamine)8 -> UDP + N-acetyl-beta-D-galactosaminyl-1,4-glucuronyl-N-acetyl-1,3-beta-D-galactosaminyl-(glucuronyl-N-acetyl-1,3-beta-D-galactosamine)7 (i.e. chondroitin hexadecasaccharide, glycosylated at 15% the rate of decamer glycosylation); Bos taurus [Rohrmann 1985]
- UDP-N-acetyl-alpha-D-galactosamine + (glucuronyl-N-acetyl-1,3-beta-D-glucosamine)4 -> UDP + ? (i.e. hyaluronate octasaccharide, glycosylated at 25% the rate of chondroitin octasaccharide); Bos taurus [Rohrmann 1985]
- UDP-N-acetyl-alpha-D-galactosamine + [GlcA-GalNAc]n-pyridylamine -> UDP + N-acetyl-beta-D-galactosaminyl-[GlcA-GalNAc]n-pyridylamine; Escherichia coli, Escherichia coli K4 [Sugiura 2008]
- UDP-N-acetyl-alpha-D-galactosamine + beta-D-glucuronosyl-(1->3)-N-acetyl-beta-D-galactosaminyl-proteoglycan -> UDP + N-acetyl-beta-D-galactosaminyl-(1->4)-beta-D-glucuronosyl-(1->3)-N-acetyl-beta-D-galactosaminyl-proteoglycan; Rattus norvegicus [Hu 2015]
- UDP-N-acetyl-alpha-D-galactosamine + chondroitin hexasaccharide -> UDP + N-acetyl-beta-D-galactosaminyl chondroitin hexasaccharide; Escherichia coli, Escherichia coli K4 [Sugiura 2008]
- UDP-N-acetyl-alpha-D-galactosamine + chondroitin pentasaccharide -> UDP + N-acetyl-beta-D-galactosaminyl chondroitin pentasaccharide; Escherichia coli, Escherichia coli K4 [Sugiura 2008]
- UDP-N-acetyl-alpha-D-galactosamine + chondroitin polysaccharide -> UDP + N-acetyl-beta-D-galactosaminyl chondroitin polysaccharide; Escherichia coli, Escherichia coli K4 [Sugiura 2008]
- UDP-N-acetyl-alpha-D-galactosamine + chondroitin sulfate oligosaccharide -> UDP + N-acetyl-beta-D-galactosaminyl chondroitin sulfate oligosaccharide; Mus musculus, Escherichia coli, Escherichia coli K4 [Yin 2009, Sobhany 2008]
- UDP-N-acetyl-alpha-D-glucosamine + chondroitin -> ?; Escherichia coli, Escherichia coli K4 [Sobhany 2008]
- UDP-N-acetyl-alpha-D-glucosamine + chondroitin sulfate oligosaccharide -> UDP + N-acetyl-beta-D-glucosaminyl chondroitin sulfate oligosaccharide (weak activity); Escherichia coli, Escherichia coli K4 [Sobhany 2008]
- UDP-N-acetyl-beta-D-galactosamine + chondroitin -> ?; Bos taurus, Escherichia coli, Escherichia coli K4 [Kitagawa 1995, Sobhany 2008]
- UDP-N-acetyl-beta-D-galactosamine + chondroitin sulfate hexasaccharide -> ?; Escherichia coli [Ninomiya 2002]
- UDP-N-acetyl-D-galactosamine + chondroitin oligosaccharide -> UDP + N-acetyl-D-galactosaminyl chondroitin oligosaccharide; Homo sapiens, Rattus norvegicus [Uyama 2003, Kitagawa 1995]
- UDP-N-acetyl-D-galactosamine + chondroitin oligosaccharide -> UDP + N-acetyl-D-galactosaminyl chondroitin oligosaccharide (acceptor substrates longer than a tetrasaccharide are absolutely required; product: transfer in beta-1,4-linkage); Escherichia coli, Escherichia coli K4 [Ninomiya 2002]
- UDP-N-acetyl-D-galactosamine + chondroitin oligosaccharide -> UDP + N-acetyl-D-galactosaminyl chondroitin oligosaccharide (acceptors are even-numbered chondroitin oligosaccharides with terminal glucuronyl-N-acetyl-1,3-beta-D-galactosamine sequence at non-reducing end, transfers N-acetyl-galactosamine to non-reducing glucuronic acid residues in beta-glycosidic linkage); Bos taurus, Homo sapiens [Rohrmann 1985, Gotoh 2002, Tsuchida 1999]
- UDP-N-acetyl-D-galactosamine + chondroitin oligosaccharide -> UDP + N-acetyl-D-galactosaminyl chondroitin oligosaccharide (acceptors are even-numbered chondroitin oligosaccharides with terminal glucuronyl-N-acetyl-1,3-beta-D-galactosamine sequence at non-reducing end, transfers N-acetyl-galactosamine to non-reducing glucuronic acid residues in beta-glycosidic linkage; product: transfer in beta-1,4-linkage); Escherichia coli, Escherichia coli K4 [Ninomiya 2002]
- UDP-N-acetyl-D-galactosamine + chondroitin oligosaccharide -> UDP + N-acetyl-D-galactosaminyl chondroitin oligosaccharide (best acceptor substrate); Bos taurus [Kitagawa 1995]
- UDP-N-acetyl-D-galactosamine + chondroitin oligosaccharide -> UDP + N-acetyl-D-galactosaminyl chondroitin oligosaccharide (best acceptor substrate; product: transfer in beta-1,4-linkage); Homo sapiens [Uyama 2002, Kitagawa 2001]
- UDP-N-acetyl-D-galactosamine + chondroitin oligosaccharide -> UDP + N-acetyl-D-galactosaminyl chondroitin oligosaccharide (high specificity for sugar donor substrates; product: transfer in beta-1,4-linkage); Pasteurella multocida [DeAngelis 2002]
- UDP-N-acetyl-D-galactosamine + chondroitin oligosaccharide -> UDP + N-acetyl-D-galactosaminyl chondroitin oligosaccharide (in vitro: addition of single sugars to a nonreducing terminal GlcNAc residue of a chondroitin-derived oligosaccharide acceptor); Escherichia coli, Escherichia coli K4 [DeAngelis 2002]
- UDP-N-acetyl-D-galactosamine + chondroitin oligosaccharide -> UDP + N-acetyl-D-galactosaminyl chondroitin oligosaccharide (in vitro: addition of single sugars to a nonreducing terminal GlcNAc residue of a chondroitin-derived oligosaccharide acceptor; product: transfer in beta-1,4-linkage); Pasteurella multocida [DeAngelis 2002]
- UDP-N-acetyl-D-galactosamine + chondroitin oligosaccharide -> UDP + N-acetyl-D-galactosaminyl chondroitin oligosaccharide (long polymers are not formed); Escherichia coli, Escherichia coli K4 [DeAngelis 2002]
- UDP-N-acetyl-D-galactosamine + chondroitin oligosaccharide -> UDP + N-acetyl-D-galactosaminyl chondroitin oligosaccharide (low activity); Homo sapiens [Gotoh 2002]
- UDP-N-acetyl-D-galactosamine + chondroitin oligosaccharide -> UDP + N-acetyl-D-galactosaminyl chondroitin oligosaccharide (no substrates are glucuronyl-N-acetyl-1,3-beta-galactosamine or glucuronyl-N-acetyl-1,3-beta-D-galactosaminyl-N-acetyl-1,3-beta-D-galactosaminyl-N-acetyl-galactosaminol); Bos taurus [Rohrmann 1985]
- UDP-N-acetyl-D-galactosamine + chondroitin oligosaccharide high specificity for sugar donor substrates; products: UDP + N-acetyl-D-galactosaminyl chondroitin oligosaccharide transfer in beta-1,4-linkage; Pasteurella multocida [DeAngelis 2000]
- UDP-N-acetyl-D-galactosamine + chondroitin polysaccharide -> UDP + N-acetyl-D-galactosaminyl chondroitin polysaccharide (best acceptor substrate); Homo sapiens [Gotoh 2002]
- UDP-N-acetyl-D-galactosamine + chondroitin sulfate C -> UDP + N-acetyl-D-galactosaminyl chondroitin sulfate C (11% activity compared to chondroitin); Homo sapiens [Kitagawa 2001]
- UDP-N-acetyl-D-galactosamine + chondroitin sulfate C -> UDP + N-acetyl-D-galactosaminyl chondroitin sulfate C (no activity); Escherichia coli, Pasteurella multocida, Escherichia coli K4 [DeAngelis 2002]
- UDP-N-acetyl-D-galactosamine + chondroitin sulfate oligosaccharide -> UDP + N-acetyl-D-galactosaminyl chondroitin sulfate oligosaccharide; Homo sapiens [Gotoh 2002]
- UDP-N-acetyl-D-galactosamine + chondroitin sulfate oligosaccharide -> UDP + N-acetyl-D-galactosaminyl chondroitin sulfate oligosaccharide (acceptor substrates longer than a tetrasaccharide are absolutely required); Escherichia coli, Escherichia coli K4 [Ninomiya 2002]
- UDP-N-acetyl-D-galactosamine + chondroitin sulfate oligosaccharide -> UDP + N-acetyl-D-galactosaminyl chondroitin sulfate oligosaccharide (no activity); Escherichia coli, Pasteurella multocida, Escherichia coli K4 [DeAngelis 2002]
- UDP-N-acetyl-D-galactosamine + defructosylated K4 oligosaccharide -> UDP + N-acetyl-D-galactosaminyl defructosylated K4 oligosaccharide (in vitro: addition of single sugars to a nonreducing terminal GlcNAc residue of a chondroitin-derived oligosaccharide acceptor, but long polymers are not formed); Escherichia coli [DeAngelis 2002]
- UDP-N-acetyl-D-galactosamine + defructosylated K4 oligosaccharide -> UDP + N-acetyl-D-galactosaminyl defructosylated K4 oligosaccharide (the native K4 oligosaccharide, containing a fructose residue branch at C-3 of each GlcNAc residue of the chondroitin backbone, is no substrate); Escherichia coli, Escherichia coli K4 [DeAngelis 2002]

Enzyme: EC 2.4.1.175: glucuronosyl-N-acetylgalactosaminyl-proteoglycan 4-beta-N-acetylgalactosaminyltransferase.
Class: Transferases > Glycosyltransferases > Hexosyltransferases
Synonyms: acetylgalactosaminyltransferase, uridine diphosphoacetylgalactosamine-chondroitin, II, ChGn-1, ChGn-2, chondroitin galactosaminyltransferase, chondroitin N-acetylgalactosaminyltransferase-1, chondroitin N-acetylgalactosaminyltransferase-2, chondroitin polymerase, chondroitin sulfate beta-1,4-N-acetylgalactosaminyltransferase-1, chondroitin sulfate glucuronyltransferase, chondroitin sulfate glycosyltransferase, chondroitin sulfate synthase 1, chondroitin sulfate synthase-1, chondroitin sulfate synthase-2, chondroitin sulfate synthase-2/chondroitin polymerizing factor, chondroitin sulfate synthase-3, chondroitin synthase, chondroitin synthase 1, chondroitin synthase-1, chondroitin synthase-2, chondroitin synthase-3, ChSy, ChSy-1, ChSy-2, ChSy-3, CHSY1, CS glycosyltransferase, CS synthase-1, CSGalNAcT-2, CSGlcA-T, CSS2, CSS3, glucuronyl-N-acetylgalactosaminylproteoglycan beta1,4-N-acetylgalactosaminyltransferase, K4CP, More, N-acetylgalactosaminyltransferase II, UDP-N-acetyl-D-galactosamine:D-glucuronyl-N-acetyl-1,3-beta-D-galactosaminylproteoglycan beta-1,4-N-acetylgalactosaminyltransferase, uridine diphosphoacetylgalactosamine-chondroitin acetylgalactosaminyltransferasec II
BRENDA pathways: sulfated glycosaminoglycan metabolism
KEGG pathways: Glycosaminoglycan biosynthesis - chondroitin sulfate / dermatan sulfate
MetaCyc pathways: chondroitin biosynthesis
Protein:
- Rattus norvegicus, Escherichia coli, Escherichia coli K4, Homo sapiens, Mus musculus [Kitagawa 1995, DeAngelis 2002, Zou 2009, Tew 2008, Yin 2009, Sugiura 2008, Sobhany 2008, Izumikawa 2011, Ogawa 2012, Hu 2015]
- calf; Bos taurus [Rohrmann 1985]
- calf; adult; fetal; Bos taurus [Kitagawa 1995]
- fetal; Bos taurus [Tsuchida 1999]
- mouse; Mus musculus [Sakai 2007]
- two CSS2 splice variants, CSS2A and CSS2B; Mus musculus [Ogawa 2010]
- acbD (D0QYM5) (genotype A); Avibacterium paragallinarum, Avibacterium paragallinarum ATCC 29545, Avibacterium paragallinarum NCTC 11296 [Wang 2018]
- Chpf (Q6IQX7); Mus musculus, Mus musculus C57BL/6J [Adhikara 2019]
- CHPF (Q8IZ52); Homo sapiens [Kitagawa 2003, Adhikara 2019]
- ChSy-2 (A2V663); Homo sapiens [Izumikawa 2007]
- Chsy1 (Q6ZQ11); Mus musculus [Ida-Yonemochi 2018]
- CHSY1 (Q86X52); Homo sapiens [Kitagawa 2001, Momose 2016b, Liao 2020]
- CHSY1 (Q86X52) (gene CHSY1); Homo sapiens [Izumikawa 2013, Momose 2016a, Saigoh 2016]
- CHSY3 (Q70JA7); Homo sapiens [Yada 2003, Izumikawa 2008]
- CSGALNACT1 (Q8TDX6) (chondroitin N-acetylgalactosaminyltransferase I, not N-acetylgalactosaminyltransferase I EC 2.4.1.174); Homo sapiens [Uyama 2002]
- CSGALNACT1 (Q8TDX6) (chondroitin sulfate N-acetylgalactosaminyltransferase); Homo sapiens [Gotoh 2002]
- CSGALNACT2 (Q8N6G5), CSGALNACT1 (Q8TDX6) (CSGALNACT2 (Q8N6G5): chondroitin N-acetylgalactosaminyltransferase II; CSGALNACT1 (Q8TDX6): chondroitin N-acetylgalactosaminyltransferase I, not N-acetylgalactosaminyltransferase I EC 2.4.1.174); Homo sapiens [Uyama 2003]
- fcbD (Q9CMP0) (type F); Pasteurella multocida [DeAngelis 2000, DeAngelis 2002]
- kfoC (Q8L0V4); Escherichia coli, Escherichia coli K4 [Ninomiya 2002, Osawa 2009]

References:
[Rohrmann 1985] Rohrmann, K.; Niemann, R.; Buddecke, E. Two N-acetylgalactosaminyltransferases are involved in the biosynthesis of chondroitin sulfate (1985), Eur. J. Biochem., 148, 463-469.
[Gotoh 2002] Gotoh, M.; Sato, T.; Akashima, T.; Iwasaki, H.; Kameyama, A.; Mochizuki, H.; Yada, T.; Inaba, N.; Zhang, Y.; Kikuchi, N.; Kwon, Y.D.; Togayachi, A.; Kudo, T.; Nishihara, S.; Watanabe, H.; Kimata, K.; Narimatsu, H. Enzymatic synthesis of chondroitin with a novel chondroitin sulfate N-acetylgalactosaminyltransferase that transfers N-acetylgalactosamine to glucuronic acid in initiation and elongation of chondroitin sulfate synthesis (2002), J. Biol. Chem., 277, 38189-38196.
[Uyama 2002] Uyama, T.; Kitagawa, H.; Tamura, J.I.; Sugahara, K. Molecular cloning and expression of human chondroitin N-acetylgalactosaminyltransferase. The key enzyme for chain initiation and elongation of chondroitin/dermatan sulfate on the protein linkage region tetrasaccharide shared by heparin/heparan sulfate (2002), J. Biol. Chem., 277, 8841-8846.
[Uyama 2003] Uyama, T.; Kitagawa, H.; Tanaka, J.; Tamura, J.i.; Ogawa, T.; Sugahara, K. Molecular cloning and expression of a second chondroitin N-acetylgalactosaminyltransferase involved in the initiation and elongation of chondroitin/dermatan sulfate (2003), J. Biol. Chem., 278, 3072-3078.
[Kitagawa 2001] Kitagawa, H.; Uyama, T.; Sugahara, K. Molecular cloning and expression of a human chondroitin synthase (2001), J. Biol. Chem., 276, 38721-38726.
[Ninomiya 2002] Ninomiya, T.; Sugiura, N.; Tawada, A.; Sugimoto, K.; Watanabe, H.; Kimata, K. Molecular cloning and characterization of chondroitin polymerase from Escherichia coli strain K4 (2002), J. Biol. Chem., 277, 21567-21575.
[Kitagawa 1995] Kitagawa, H.; Tsuchida, K.; Ujikawa, M.; Sugahara, K. Detection and characterization of UDP-GalNAc: chondroitin N-acetylgalactosaminyltransferase in bovine serum using a simple assay method (1995), J. Biochem., 117, 1083-1087.
[DeAngelis 2000] DeAngelis, P.L.; Padgett-McCue, A.J. Identification and molecular cloning of a chondroitin synthase from Pasteurella multocida type F (2000), J. Biol. Chem., 275, 24124-24129.
[Tsuchida 1999] Tsuchida, K.; Lind, T.; Kitagawa, H.; Lindahl, U.; Sugahara, K.; Lidholt, K. Purification and characterization of fetal bovine serum beta-N-acetyl-D-galactosaminyltransferase and beta-D-glucuronyltransferase involved in chondroitin sulfate biosynthesis (1999), Eur. J. Biochem., 264, 461-467.
[DeAngelis 2002] DeAngelis, P.L. Microbial glycosaminoglycan glycosyltransferases (2002), Glycobiology, 12, 9R-16R.
[Kitagawa 2003] Kitagawa, H.; Izumikawa, T.; Uyama, T.; Sugahara, K. Molecular cloning of a chondroitin polymerizing factor that cooperates with chondroitin synthase for chondroitin polymerization (2003), J. Biol. Chem., 278, 23666-23671.
[Yada 2003] Yada, T.; Sato, T.; Kaseyama, H.; Gotoh, M.; Iwasaki, H.; Kikuchi, N.; Kwon, Y.D.; Togayachi, A.; Kudo, T.; Watanabe, H.; Narimatsu, H.; Kimata, K. Chondroitin sulfate synthase-3. Molecular cloning and characterization (2003), J. Biol. Chem., 278, 39711-39725.
[Sakai 2007] Sakai, K.; Kimata, K.; Sato, T.; Gotoh, M.; Narimatsu, H.; Shinomiya, K.; Watanabe, H. Chondroitin sulfate N-acetylgalactosaminyltransferase-1 plays a critical role in chondroitin sulfate synthesis in cartilage (2007), J. Biol. Chem., 282, 4152-4161.
[Izumikawa 2007] Izumikawa, T.; Uyama, T.; Okuura, Y.; Sugahara, K.; Kitagawa, H. Involvement of chondroitin sulfate synthase-3 (chondroitin synthase-2) in chondroitin polymerization through its interaction with chondroitin synthase-1 or chondroitin-polymerizing factor (2007), Biochem. J., 403, 545-552.
[Izumikawa 2008] Izumikawa, T.; Koike, T.; Shiozawa, S.; Sugahara, K.; Tamura, J.; Kitagawa, H. Identification of chondroitin sulfate glucuronyltransferase as chondroitin synthase-3 involved in chondroitin polymerization: chondroitin polymerization is achieved by multiple enzyme complexes consisting of chondroitin synthase family members (2008), J. Biol. Chem., 283, 11396-11406.
[Zou 2009] Zou, X.H.; Jiang, Y.Z.; Zhang, G.R.; Jin, H.M.; Nguyen, T.M.; Ouyang, H.W. Specific interactions between human fibroblasts and particular chondroitin sulfate molecules for wound healing (2009), Acta Biomater., 5, 1588-1595.
[Osawa 2009] Osawa, T.; Sugiura, N.; Shimada, H.; Hirooka, R.; Tsuji, A.; Shirakawa, T.; Fukuyama, K.; Kimura, M.; Kimata, K.; Kakuta, Y. Crystal structure of chondroitin polymerase from Escherichia coli K4 (2009), Biochem. Biophys. Res. Commun., 378, 10-14.
[Tew 2008] Tew, S.R.; Pothacharoen, P.; Katopodi, T.; Hardingham, T.E. SOX9 transduction increases chondroitin sulfate synthesis in cultured human articular chondrocytes without altering glycosyltransferase and sulfotransferase transcription (2008), Biochem. J., 414, 231-236.
[Yin 2009] Yin, J.; Sakamoto, K.; Zhang, H.; Ito, Z.; Imagama, S.; Kishida, S.; Natori, T.; Sawada, M.; Matsuyama, Y.; Kadomatsu, K. Transforming growth factor-beta1 upregulates keratan sulfate and chondroitin sulfate biosynthesis in microglias after brain injury (2009), Brain Res., 1263, 10-22.
[Sugiura 2008] Sugiura, N.; Shimokata, S.; Minamisawa, T.; Hirabayashi, J.; Kimata, K.; Watanabe, H. Sequential synthesis of chondroitin oligosaccharides by immobilized chondroitin polymerase mutants (2008), Glycoconj. J., 25, 521-530.
[Sobhany 2008] Sobhany, M.; Kakuta, Y.; Sugiura, N.; Kimata, K.; Negishi, M. The chondroitin polymerase K4CP and the molecular mechanism of selective bindings of donor substrates to two active sites (2008), J. Biol. Chem., 283, 32328-32333.
[Izumikawa 2011] Izumikawa, T.; Okuura, Y.; Koike, T.; Sakoda, N.; Kitagawa, H. Chondroitin 4-O-sulfotransferase-1 regulates the chain length of chondroitin sulfate in co-operation with chondroitin N-acetylgalactosaminyltransferase-2 (2011), Biochem. J., 434, 321-331.
[Ogawa 2010] Ogawa, H.; Shionyu, M.; Sugiura, N.; Hatano, S.; Nagai, N.; Kubota, Y.; Nishiwaki, K.; Sato, T.; Gotoh, M.; Narimatsu, H.; Shimizu, K.; Kimata, K.; Watanabe, H. Chondroitin sulfate synthase-2/chondroitin polymerizing factor has two variants with distinct function (2010), J. Biol. Chem., 285, 34155-34167.
[Ogawa 2012] Ogawa, H.; Hatano, S.; Sugiura, N.; Nagai, N.; Sato, T.; Shimizu, K.; Kimata, K.; Narimatsu, H.; Watanabe, H. Chondroitin sulfate synthase-2 is necessary for chain extension of chondroitin sulfate but not critical for skeletal development (2012), PLoS ONE, 7, e43806.
[Izumikawa 2013] Izumikawa, T.; Saigoh, K.; Shimizu, J.; Tsuji, S.; Kusunoki, S.; Kitagawa, H. A chondroitin synthase-1 (ChSy-1) missense mutation in a patient with neuropathy impairs the elongation of chondroitin sulfate chains initiated by chondroitin N-acetylgalactosaminyltransferase-1 (2013), Biochim. Biophys. Acta, 1830, 4806-4812.
[Hu 2015] Hu, B.; Shi, C.; Tian, Y.; Zhang, Y.; Xu, C.; Chen, H.; Cao, P.; Yuan, W. TGF-beta induces up-regulation of chondroitin sulfate synthase 1 (CHSY1) in nucleus pulposus cells through MAPK signaling (2015), Cell. Physiol. Biochem., 37, 793-804.
[Momose 2016a] Momose, T.; Yoshimura, Y.; Harumiya, S.; Isobe, K.; Kito, M.; Fukushima, M.; Kato, H.; Nakayama, J. Chondroitin sulfate synthase 1 expression is associated with malignant potential of soft tissue sarcomas with myxoid substance (2016), Hum. Pathol., 50, 15-23.
[Saigoh 2016] Saigoh, K.; Yoshimura, S.; Izumikawa, T.; Miyata, S.; Tabara, Y.; Matsushita, T.; Miki, T.; Miyamoto, K.; Hirano, M.; Kitagawa, H.; Kira, J.I.; Kusunoki, S. Chondroitin sulfate beta-1,4-N-acetylgalactosaminyltransferase-1 (ChGn-1) polymorphism: association with progression of multiple sclerosis (2016), Neurosci. Res., 108, 55-59.
[Wang 2018] Wang, T.T.; Zhu, C.Y.; Zheng, S.; Meng, C.C.; Wang, T.T.; Meng, D.H.; Li, Y.J.; Zhu, H.M.; Wang, F.S.; Sheng, J.Z. Identification and characterization of a chondroitin synthase from Avibacterium paragallinarum (2018), Appl. Microbiol. Biotechnol., 102, 4785-4797 .
[Adhikara 2019] Adhikara, I.M.; Yagi, K.; Mayasari, D.S.; Ikeda, K.; Kitagawa, H.; Miyata, O.; Igarashi, M.; Hatakeyama, K.; Asada, Y.; Hirata, K.I.; Emoto, N. Chondroitin sulfate N-acetylgalactosaminyltransferase-2 deletion alleviates lipoprotein retention in early atherosclerosis and attenuates aortic smooth muscle cell migration (2019), Biochem. Biophys. Res. Commun., 509, 89-95 .
[Momose 2016b] Momose, T.; Yoshimura, Y.; Harumiya, S.; Isobe, K.; Kito, M.; Fukushima, M.; Kato, H.; Nakayama, J. Chondroitin sulfate synthase 1 expression is associated with malignant potential of soft tissue sarcomas with myxoid substance (2016), Hum. Pathol., 50, 15-23 .
[Liao 2020] Liao, W.C.; Liao, C.K.; Tseng, T.J.; Ho, Y.J.; Chen, Y.R.; Lin, K.H.; Lai, T.J.; Lan, C.T.; Wei, K.C.; Liu, C.H. Chondroitin sulfate synthase 1 enhances proliferation of glioblastoma by modulating PDGFRA stability (2020), Oncogenesis, 9, 9 .
[Ida-Yonemochi 2018] Ida-Yonemochi, H.; Morita, W.; Sugiura, N.; Kawakami, R.; Morioka, Y.; Takeuchi, Y.; Sato, T.; Shibata, S.; Watanabe, H.; Imamura, T.; Igarashi, M.; Ohshima, H.; Takeuchi, K. Craniofacial abnormality with skeletal dysplasia in mice lacking chondroitin sulfate N-acetylgalactosaminyltransferase-1 (2018), Sci. Rep., 8, 17134 .